vps11 (ZFIN:ZDB-GENE-050731-5)
GO-CAM causal activity model. Organism: Danio rerio.

Annotated activities:
- vps11 acts causally upstream of or within liver development [mutant phenotype: PMID 21330665]
- vps11 acts causally upstream of or within swim bladder development [mutant phenotype: PMID 21330665]
- vps11 acts causally upstream of or within melanocyte differentiation [mutant phenotype: PMID 21330665]
- vps11 acts causally upstream of or within notochord cell vacuolation [mutant phenotype: PMID 23460678]
- vps11 acts causally upstream of or within retinal pigment epithelium development [mutant phenotype: PMID 21330665]
- vps11 acts causally upstream of or within negative regulation of autophagy [mutant phenotype: PMID 23724125]
- vps11 acts causally upstream of or within melanocyte apoptotic process [mutant phenotype: PMID 23724125]
- vps11 acts causally upstream of or within neural retina development [mutant phenotype: PMID 21330665]